Relations of Homo sapiens TBC1D10A in Comparative Toxicogenomics Database, through Pathway Commons

TBC1D10A is affected by (-)-epigallocatechin 3-gallate [PMID 22079256]; 2,2',4,4'-Tetrabromodiphenyl ether [PMID 31675489]; FR900359 [PMID 37730182]; N(alpha)-methyl-L-tryptophan [PMID 31054353]; Resveratrol [PMID 23557933]; S-(1,2-dichlorovinyl)-L-cysteine [PMID 35811015]; aflatoxin B1 [PMID 27153756, 30157460]; aristolochic acid A [PMID 33212167]; benzo[a]pyrene [PMID 27901495]; bis(2-ethylhexyl) phthalate [PMID 31163220]; bisphenol A [PMID 31601247, 31675489]; butanal [PMID 26079696]; cisplatin [PMID 27392435]; copper(II) sulfate [PMID 19549813]; cyclosporin A [PMID 25562108]; decabromodiphenyl ether [PMID 31675489]; doxorubicin [PMID 29803840]; lipopolysaccharide [PMID 35811015]; niclosamide [PMID 36318118]; p-chloromercuribenzoic acid [PMID 27188386]; potassium chromate [PMID 22079256]; urethane [PMID 28818685]; valproic acid [PMID 29154799].